Resveratrol
Psammomys obesus, Comparative Toxicogenomics Database, MeSH D000077185

Interactions in context:
- Resveratrol inhibits the reaction [Hydrogen Peroxide results in increased secretion of CCL2 protein] (PMID 26766292)
- Resveratrol inhibits the reaction [Hydrogen Peroxide results in increased secretion of TNF protein] (PMID 26766292)

Effects on cell and tissue processes:
- Resveratrol inhibits the reaction [Hydrogen Peroxide results in increased cell death], in Aorta, Fibroblasts, Cells, Cultured (PMID 26766292)
- Resveratrol inhibits the reaction [Hydrogen Peroxide results in increased lipid catabolic process], in Aorta, Fibroblasts, Cells, Cultured (PMID 26766292)
- Resveratrol inhibits the reaction [Hydrogen Peroxide results in increased oncosis], in Aorta, Fibroblasts, Cells, Cultured (PMID 26766292)
- Resveratrol inhibits the reaction [Hydrogen Peroxide results in increased protein oxidation], in Aorta, Fibroblasts, Cells, Cultured (PMID 26766292)
